Organism: Escherichia coli (strain ATCC 8739 / DSM 1576 / NBRC 3972 / NCIMB 8545 / WDCM 00012 / Crooks)

Member: Ureidoglycolate lyase, gene allA (EcolC_3117), UniProt B1IZ95, EC 4.3.2.3
  (S)-ureidoglycolate = urea + glyoxylate [RHEA:11304]
  Cofactors: Ni(2+)
  Function: Catalyzes the catabolism of the allantoin degradation intermediate (S)-ureidoglycolate, generating urea and glyoxylate. Involved in the anaerobic utilization of allantoin as sole nitrogen source. Reinforces the induction of genes involved in the degradation of allantoin and glyoxylate by producing glyoxylate.
  Evidence for the pathway: by sequence model

Sub-pathway: allantoate from (S)-allantoin
Step 1 of 1: Allantoinase, gene allB (EcolC_3111), UniProt B1IZ89, EC 3.5.2.5
  (S)-allantoin + H2O = allantoate + H(+) [RHEA:17029]
  Cofactors: Zn(2+)
  Evidence for the pathway: by sequence model

Pathway: (S)-allantoin degradation (nitrogen metabolism) in Escherichia coli (strain ATCC 8739 / DSM 1576 / NBRC 3972 / NCIMB 8545 / WDCM 00012 / Crooks).
